Reaction: a phosphatidate (MNXM1107831) + H2O (WATER) = a 2-acyl-sn-glycerol 3-phosphate (MNXM729349) + a fatty acid (MNXM739618)
Not balanced or not checked.
Compounds:
- a phosphatidate (MNXM1107831; metacycM:L-PHOSPHATIDATE), C5H5O8P*2, charge -2, SMILES [*]C(=O)OC[C@H](COP(=O)([O-])[O-])OC([*])=O
- H2O (WATER; mnx:WATER), H2O, charge 0, SMILES [H]O[H]
- a 2-acyl-sn-glycerol 3-phosphate (MNXM729349; chebi:64982), C4H6O7P*, charge -2, SMILES [*]C(=O)O[C@H](CO)COP(=O)([O-])[O-]
- a fatty acid (MNXM739618; metacycM:Fatty-Acids), CO2*, charge -1, SMILES [*]C(=O)[O-]

The same reaction in each source database:
- MetaCyc: a phosphatidate + H2O => a 1-lysophosphatidate + a fatty acid + H+

Names: phospholipid sn-1 acylhydrolase
EC numbers: 3.1.1.118 (phospholipid sn-1 acylhydrolase)
Source identifiers: MetaCyc RXN-20541
MetaNetX MNXR164891
